Pathway figure: LncRNA Gas5 acts as a ceRNA to regulate PTEN expression by sponging miR-222-3p in papillary thyroid carcinoma
Paper: LncRNA Gas5 acts as a ceRNA to regulate PTEN expression by sponging miR-222-3p in papillary thyroid carcinoma. Xiao-Fang Zhang, et al. Oncotarget. 2018 Jan 9;9(3):3519-3530. PMC5790480, Figure 6
Candidate Homo sapiens genes, from OCR of the figure and alias matching: PIK3R5, PTEN, PIK3R3, PIK3R6, PIK3CA, AKT2, PIK3CG, PIK3R4, AKT1, AKT3, PIK3CB, PIK3CD

Caption: (A) High expression of both Gas5 and PTEN, low expression of miR-222-3p in normal cells. In tumor cells low expression of Gas sponges less miR-222-3p that is highly expressed leading to a stronger inhibition of miR-222-3p on PTEN. (B) A detailed description on the PTEN/AKT-PTEN signaling pathway. Low expression of PTEN dephosphorylates less PIP3, resulting in an enhanced level of phosphorylation of AKT.
